Benzbromarone (JP19/USAN/INN)
KEGG drug D01056
Also called: Uroleap (TN)

## Properties
- Formula: C17H12Br2O3
- Exact mass: 421.9153
- Mol weight: 424.08

## Efficacy
- Gout suppressant, Uricosuric

## Targets
- SLC22A12 (URAT1)

## Metabolism
- Enzyme: CYP2C9

## Interactions
- CYP inhibition: CYP2C9

## Class
- Musculo-skeletal system agent
- DG02042  Uricosurics
- DG03334  Urate transporter inhibitor
- Metabolizing enzyme substrate
- DG01642  CYP2C9 substrate
- Metabolizing enzyme inhibitor
- DG01643  CYP2C9 inhibitor

## Classification
- Anatomical Therapeutic Chemical (ATC) classification > M MUSCULO-SKELETAL SYSTEM > M04 ANTIGOUT PREPARATIONS > M04A ANTIGOUT PREPARATIONS > M04AB Preparations increasing uric acid excretion > M04AB03 Benzbromarone
- Therapeutic category of drugs in Japan > 3  Agents affecting metabolism > 39  Other agents affecting metabolism > 394  Gout preparations > 3949  Others
- Drug groups > Musculo-skeletal system agent > DG02042  Uricosurics
- Drug groups > Musculo-skeletal system agent > DG03334  Urate transporter inhibitor
- Drug groups > Metabolizing enzyme substrate > DG01642  CYP2C9 substrate
- Drug groups > Metabolizing enzyme inhibitor > DG01643  CYP2C9 inhibitor
- Target-based classification of drugs > Transporters > Solute carrier family > SLC22 > SLC22A12 (URAT1)
- Drugs listed in the Japanese Pharmacopoeia > Chemicals
- Drug metabolizing enzymes and transporters [br08309.html] > Drug metabolizing enzymes

## Comment
- Therapeutic category: 3949
- ATC code: M04AB03
- Product: D01056<JP>

## Cross-references
- CAS: 3562-84-3
- PubChem: 7848119
- ChEBI: 3023
- PDB-CCD: R75[PDBj]
- LigandBox: D01056
- J-GLOBAL: J3.404E
